safingol
organism not stated, Comparative Toxicogenomics Database, MeSH C005682

Effects on cell and tissue processes:
- safingol promotes the reaction [Mitomycin results in increased apoptotic process], in Stomach, Cell Line, Tumor (PMID 9815832)
